# L-2,3-Diaminopropanoate
KEGG compound C03401
Also called: L-2,3-Diaminopropionate; L-2,3-Diaminopropionic acid; L-2,3-Diaminopropanoic acid; 3-Amino-L-alanine; (S)-2,3-Diaminopropanoate; (2S)-2,3-Diaminopropanoic acid

Properties:
- Formula: C3H8N2O2
- Exact mass: 104.0586
- Mol weight: 104.11

Reactions:
- Oxalyl-CoA + L-2,3-Diaminopropanoate <=> CoA + 3-(Carboxycarbonylamino)-L-alanine (R04211, EC 2.3.1.58)
- ATP + Fumarate + L-2,3-Diaminopropanoate <=> AMP + Diphosphate + N3-Fumaroyl-L-2,3-diaminopropanoate (R10940, EC 6.3.2.46)
- N-[(2S)-2-Amino-2-carboxyethyl]-L-glutamate + NAD+ + H2O <=> 2-Oxoglutarate + L-2,3-Diaminopropanoate + NADH + H+ (R11655, EC 1.5.1.51)
- ATP + L-2,3-Diaminopropanoate + Citrate <=> AMP + Diphosphate + 2-[(L-Alanin-3-ylcarbamoyl)methyl]-2-hydroxybutanedioate (R12308, EC 6.3.2.54)
- ATP + 2-[(2-Aminoethylcarbamoyl)methyl]-2-hydroxybutanedioate + L-2,3-Diaminopropanoate <=> AMP + Diphosphate + 2-[(L-Alanin-3-ylcarbamoyl)methyl]-3-(2-aminoethylcarbamoyl)-2-hydroxypropanoate (R12311, EC 6.3.2.55)

Pathways:
- Biosynthesis of various siderophores (map00975)
- Biosynthesis of various antibiotics (map00998)
- Metabolic pathways (map01100)
- Biosynthesis of secondary metabolites (map01110)

Modules:
- Staphyloferrin B biosynthesis, L-serine => staphyloferrin B (M00875)
- Dapdiamides biosynthesis, L-2,3-diaminopropanoate => dapdiamide A/B/C (M00904)

Classification:
- Lipids > FA  Fatty acyls > FA01 Fatty Acids and Conjugates > FA0110 Amino fatty acids

Cross-references:
- CAS: 4033-39-0
- PubChem: 6231
- LIPIDMAPS: LMFA01100051
- PDB-CCD: DNP[PDBj] DPP[PDBj]
- NIKKAJI: J38.127F
